Caption: The precursor to anti-parasitic agent, currently marketed as Bravecto™, isoxazoline 19, can be prepared efficiently and in high enantiomeric purity through a pathway that features the enantioselective allyl addition to commercially available 3,5-dichlorophenyl-2,2,2-trifluoromethyl ketone 3r. The key allyl addition delivers the highest e.r. value (95:5) with 10 mol % Zn(OMe)2 as the base and the boron-based complex that is derived from adamantyl-substituted aminophenol 1d. The resulting tertiary homoallylic alcohol 4r is then converted to β-hydroxy ketone 18, the product that would be expected from a ketone aldol addition to 3r in 56% overall yield.
Paper: Catalytic enantioselective addition of organoboron reagents to fluoroketones controlled by electrostatic interactions. KyungA Lee, et al. Nat Chem. 2016 Aug;8(8):768-777. PMC4957664, F5
Pathway figure: Catalytic enantioselective addition of organoboron reagents to fluoroketones controlled by electrostatic interactions
